Histidine metabolism in Pseudomonas aeruginosa PAO1
Subsystem of Published model iMO1056, a genome-scale metabolic model of Pseudomonas aeruginosa PAO1. It holds 12 reactions and 17 genes.
The model file names no subsystems; reactions are grouped by the subsystem or pathway that their identifiers have in BiGG, VMH, KEGG or MetaCyc, so a group may be only a fragment of its pathway.

1. Imidazole-glycerol-3-phosphate synthase, EC 2.4.2.-, 4.1.3.-, 4.3.2.
   L-Glutamine + 5-[(5-phospho-1-deoxyribulos-1-ylamino)methylideneamino]-1-(5-phosphoribosyl)imidazole-4-carboxamide => 5-Amino-1-(5-Phospho-D-ribosyl)imidazole-4-carboxamide + D-erythro-1-(Imidazol-4-yl)glycerol 3-phosphate + L-Glutamate + 2 H+  (cytosol)
   Genes: hisH2 [PA3152] or hisH1 [PA5142]

2. imidazoleglycerol-phosphate dehydratase, EC 4.2.1.19
   D-erythro-1-(Imidazol-4-yl)glycerol 3-phosphate + H+ => H2O + 3-(Imidazol-4-yl)-2-oxopropyl phosphate  (cytosol)
   Genes: hisB [PA5143]

3. histidinol-phosphate transaminase, EC 2.6.1.9
   L-Glutamate + 3-(Imidazol-4-yl)-2-oxopropyl phosphate => 2-Oxoglutarate + H+ + L-Histidinol phosphate  (cytosol)
   Genes: hisC1 [PA4447] or hisC2 [PA3165] or PA2531

4. histidinol-phosphatase, EC 3.1.3.15
   H2O + L-Histidinol phosphate => L-Histidinol + Phosphate  (cytosol)
   Genes: PA0006 or PA1616

5. histidinol dehydrogenase, EC 1.1.1.23
   H2O + L-Histidinol + 2 NAD+ => 3 H+ + L-Histidine + 2 NADH  (cytosol)
   Genes: hisD [PA4448]

6. phosphoribosylpyrophosphate synthetase, EC 2.7.6.1
   ATP + alpha-D-Ribose 5-phosphate <=> AMP + H+ + 5-Phospho-alpha-D-ribose 1-diphosphate  (cytosol)
   Genes: prs [PA4670]

7. ATP phosphoribosyltransferase, EC 2.4.2.17
   ATP + 5-Phospho-alpha-D-ribose 1-diphosphate => Diphosphate + 1-(5-Phosphoribosyl)-ATP  (cytosol)
   Genes: hisG [PA4449]

8. phosphoribosyl-ATP pyrophosphatase, EC 3.6.1.31
   H2O + 1-(5-Phosphoribosyl)-ATP => H+ + Diphosphate + 1-(5-Phosphoribosyl)-AMP  (cytosol)
   Genes: hisE [PA5067]

9. phosphoribosyl-AMP cyclohydrolase, EC 3.5.4.19
   H2O + H+ + 1-(5-Phosphoribosyl)-AMP => 1-(5-Phosphoribosyl)-5-[(5-phosphoribosylamino)methylideneamino]imidazole-4-carboxamide  (cytosol)
   Genes: hisI [PA5066]

10. urocanase, EC 4.2.1.49
   H2O + Urocanate => 4-Imidazolone-5-propanoate  (cytosol)
   Genes: hutU [PA5100]

11. imidazolonepropionase, EC 3.5.2, 3.5.2.7
   4-Imidazolone-5-propanoate + H2O => N-Formimidoyl-L-glutamate  (cytosol)
   Genes: hutI [PA5092]

12. formimidoylglutamase, EC 3.5.3.8
   N-Formimidoyl-L-glutamate + H2O => Formamide + L-Glutamate  (cytosol)
   Genes: PA3175 or hutG [PA5091]